mGlu6 receptor
Class: G protein-coupled receptor
Family: Metabotropic glutamate receptors
Genes: human GRM6; mouse Grm6; rat Grm6

Ligands:
1. Endogenous: L-glutamic acid (agonist; pEC50 4.8; human; PMID 10443583)
2. Endogenous: L-glutamic acid (agonist, full agonist; pEC50 4.4; rat; PMID 9833633)
3. Endogenous: L-glutamic acid (agonist, full agonist; pEC50 5.2; human; PMID 9144651)
4. Endogenous: L-serine-O-phosphate (agonist, full agonist; pEC50 6.4; human; PMID 9144651)
5. (1S,3R)-ACPD (agonist, full agonist; pEC50 4.2; rat)
6. (1S,3R)-ACPD (agonist, full agonist; pEC50 4.7; human; PMID 9144651)
7. (R,S)-4-PPG (agonist, full agonist; pEC50 5.3; human; PMID 10336568, 11166323)
8. (S)-3,4-DCPG (agonist, full agonist, selective; pEC50 5.4; human; PMID 11166323)
9. 1-benzyl-APDC (agonist, full agonist, selective; pEC50 4.7; rat)
10. ACPT-I (agonist, full agonist; pIC50 4.7; rat)
11. L-AP4 (agonist, full agonist; pEC50 6.7-7.3; human; PMID 11166323, 8389366, 9144651)
12. L-CCG-I (agonist, full agonist; pEC50 5.2; rat; PMID 9833633)
13. L-CCG-I (agonist, full agonist; pEC50 6.2; human; PMID 9144651)
14. LSP1-2111 (agonist; pEC50 5.8; rat; PMID 19525404)
15. LSP4-2022 (agonist; pEC50 5.4; human; PMID 22223752)
16. LY379268 (agonist, full agonist; pIC50 6.4; human; PMID 10090786)
17. eglumegad (agonist, full agonist; pIC50 5.5; human; PMID 10090786)
18. homo-AMPA (agonist, selective; pEC50 4.1; human; PMID 8759641)
19. PHCCC (allosteric modulator, positive; pEC50 4.8; rat; PMID 18593581)
20. α-methylserine-O-phosphate (antagonist; pEC50 4.1; rat; PMID 12769621)
21. DCG-IV (antagonist; pEC50 5.6; rat; PMID 9833633)
22. MAP4 (antagonist, non-selective; pIC50 3.5; rat; PMID 12769621)
23. MPPG (antagonist; pIC50 3.3; human)
24. [3H]LY341495 (antagonist; pEC50 4.5; human; PMID 11138847)